Drug: Stanozolol (JAN/USP/INN)
KEGG drug D00444
Also called: Winstrol (TN)

## Properties
* Formula: C21H32N2O
* Exact mass: 328.2515
* Mol weight: 328.49

## Efficacy
* Anabolic, Androgen receptor agonist

## Targets
* NR3C4 (AR)

## Class
* Hormonal agent
* DG01590  Androgen receptor agonist
* DG01605  Anabolic steroid

## Classification
* Anatomical Therapeutic Chemical (ATC) classification > A ALIMENTARY TRACT AND METABOLISM > A14 ANABOLIC AGENTS FOR SYSTEMIC USE > A14A ANABOLIC STEROIDS > A14AA Androstan derivatives > A14AA02 Stanozolol
* Drug groups > Hormonal agent > DG01590  Androgen receptor agonist > DG01605  Anabolic steroid
* Target-based classification of drugs > Nuclear receptors > Estrogen like receptors > 3-Ketosteroid receptor > NR3C4 (AR)

## Comment
* Androstan derivative
* Same as: C07311
* ATC code: A14AA02

## Cross-references
* CAS: 10418-03-8 302-96-5
* PubChem: 7847510
* LigandBox: D00444
* NIKKAJI: J3.432K
